Ryk-Wnt1-Fzd8 complex
Organism: Mus musculus
Source: CORUM 5.0

Subunits:
1. Fzd8
2. Ryk
3. Wnt1